The Putative Mg2+ Transporter-C (MgtC) Family (TC 9.B.20)
=========================================================

Transporter Classification Database family. Class 9: Incompletely Characterized Transport Systems; subclass 9.B: Putative transport proteins. 17 transport systems.

9.B.20.1.1  Putative Mg2+ transporter, MgtC (Retamal et al. 2009). The MgtC virulence protein binds to the F-type ATP synthase and maintains ATP homeostasis required for pathogenesis during phagosome acidification (Lee and Lee 2015). The mgtC gene, which is present in S. enterica but not in E. coli, is responsible for the differences in RpoS accumulation between these two bacterial species. Thus, bacteria possess a mechanism to control RpoS accumulation responding to cytoplasmic Mg2+ levels, the difference of which causes distinct RpoS accumulation patterns in closely related bacterial species (Park et al. 2018).
Example: MgtC of Salmonella typhimurium [Bacteria]
Substrates: magnesium(2+)
Protein: mgtC (P22037) - Protein MgtC - Salmonella typhimurium (strain 14028s / SGSC 2262) - 5 TMS - Cell membrane / Multi-pass membrane protein
PMIDs: 1824701, 9922266, 11677609, 9311997, 9673265, 16855249
Pfam: PF02308

9.B.20.1.2  Putative Mg2+ transporter, virulence factor, MgtC. The C-terminal domain is a divergent ACT domain (Yang et al. 2012). The claim that MgtC is a Mg2+ transporter has been refuted (Yang et al. 2012).
Example: MgtC of Mycobacterium tuberculosis [Bacteria]
Substrates: magnesium(2+)
Protein: O07221 - MgtC aka RV1811 aka MTCY16F9.03C aka MT1859 - Mycobacterium tuberculosis - 4 TMS - Cell inner membrane / Multi-pass membrane protein
Structures: 2LQJ
PMIDs: 9634230, 12218036
Pfam: PF02308

9.B.20.1.3  Fungal MgtC homologue (Gastebois et al. 2011).
Example: MgtC homologue of Aspergillus fumigatus [Fungi]
Substrates: magnesium(2+)
Protein: Q4WGH5 - MgtC/SapB family membrane protein - Neosartorya fumigata (strain ATCC MYA-4609 / Af293 / CBS 101355 / FGSC A1100) - 5 TMS

9.B.20.1.4  Magnesium uptake system of 215 aas and 4 or 5 TMSs, YhiD (YhhE; MgtC). This protein seems to be a low affinity magnesium uptake protein that could function either as a channel or a carrier (Ishijima et al. 2015). It plays a role in acid resistance at high cell densities together with the 6 TMS HdeD protein that may be an organic acid exporter (TC# 9.B.36.1.1) (Mates et al. 2007). The mgtC gene, which is present in S. enterica but not in E. coli, is responsible for the differences in RpoS accumulation between these two bacterial species. Thus, bacteria possess a mechanism to control RpoS accumulation responding to cytoplasmic Mg2+ levels, the difference of which causes distinct RpoS accumulation in closely related bacterial species (Park et al. 2018).
Example: YhiD of E. coli
Substrates: magnesium(2+)
Protein: yhiD (P0AFV2) - Putative magnesium transporter YhiD - Escherichia coli (strain K12) - 4 TMS - Cell inner membrane / Multi-pass membrane protein

9.B.20.1.5  MgtC of 230 aas and 4 N-terminal TMSs. Under Mg2+ limitation, P. aeruginosa MgtC prevents biofilm formation. It is expressed at high levels in macrophage and is important for multiplication inside macrophages. MgtC is required for optimal growth in Mg2+ deprived media (Bernut et al. 2015).
Example: MgtC of Pseudomonas aeruginosa
Protein: A6V4Q2 - Protein MgtC - Pseudomonas aeruginosa (strain PA7) - 4 TMS

9.B.20.2.1  CysR-controlled, sulfur deprivation-induced protein Bacteria SrpB of Synechococcus PCC7942
Protein: srpB (Q55026) - Protein SrpB - Synechococcus elongatus (strain ATCC 33912 / PCC 7942 / FACHB-805) (Anacystis nidulans R2) - 5 TMS - Cell membrane / Multi-pass membrane protein
PMIDs: 7536734
Pfam: PF02308

9.B.20.2.2  Eukaryotic MgtC homologue, SrpB (163aas; 5 TMSs)
Example: SrpB of Ricinus communis (B9TCJ7) [Plants]
Substrates: magnesium(2+)
Protein: B9TCJ7 - Protein srpB, putative - Ricinus communis (Castor bean) - 5 TMS
Pfam: PF02308

9.B.20.3.1  COG3174 family member (548 aas; 14 TMSs in a 5+5+4 arrangement)
Example: COG3174 family member of Halobacterium salinarium (Q9HPQ3) [Archaea]
Protein: Q9HPQ3 - Putative uncharacterized protein - Halobacterium salinarium (strain ATCC 700922 / JCM 11081 / NRC-1) - 13 TMS
PMIDs: 11016950
Pfam: PF02308

9.B.20.3.2  MgtC/SapB transporter (415aas; 14 TMSs in a 5+5+4 arrangement).
Example: MgtC/SapB homologue of Halorubrum lacusprofundi (B9LV18) [Archaea]
Substrates: magnesium(2+)
Protein: B9LV18 - MgtC/SapB transporter - Halorubrum lacusprofundi (strain ATCC 49239 / DSM 5036 / JCM 8891 / ACAM 34) - 14 TMS
Pfam: PF02308

9.B.20.3.3  Azo1681 (422aas; 14TMSs in a 5+5+4 arrangement)
Example: Azo1681 of Azoarcus sp. BH72 (A1K643) [Bacteria]
Protein: A1K643 - Conserved hypothetical membrane protein - Azoarcus sp. (strain BH72) - 14 TMS
PMIDs: 17057704
Pfam: PF02308

9.B.20.3.4  Uncharacterized protein of 277 aas and 9 TMSs.
Example: UP of Bdellovibrio bacteriovorus
Protein: Q6MNC6 - Q6MNC6_BDEBA Hypothetical protein - Bdellovibrio bacteriovorus - 9 TMS

9.B.20.4.1  DUF4956 domain containing protein of 230 aas and 5 N-terminal TMSs. Within the Pfam MgtC family.
Example: MgtC family protein of Alloprevotella rava
Protein: WP_009348455.1 - DUF4956 domain-containing protein - Alloprevotella rava - 5 TMS

9.B.20.4.2  DUF4956 domain containing protein of 215 aas and 4 or 5 TMSs.
Example: DUF4956 domain protein of Streptomyces kanamyceticus
Protein: WP_055544346.1 - DUF4956 domain-containing protein - Streptomyces kanamyceticus - 3 TMS

9.B.20.4.3  Uncharacterized protein of 193 aas and 5 N-terminal TMSs.
Example: UP of Chryseobacterium hungaricum
Protein: SDF61091.1 - protein of unknown function - Chryseobacterium hungaricum - 6 TMS

9.B.20.4.4  DUF4956 domain-containing protein of 229 aas and 3 - 4 TMSs.
Example: DUC4956 protein of Streptococcus mutans
Protein: WP_002265438 - WP_002265438.1 DUF4956 domain-containing protein - Streptococcus mutans - 3 TMS

9.B.20.4.5  DUF4956 domain-containing protein of 243 aas and 3 - 4 TMSs.
Example: DUF4956 domain protein of Endozoicomonas elysicola
Protein: WP_020581537 - WP_020581537.1 DUF4956 domain-containing protein - Endozoicomonas elysicola - 3 TMS

9.B.20.4.6  Uncharacterized protein of 224 aas and 3 or 4 TMSs.
Example: UP of Candidatus Magasanikbacteria bacterium GW2011
Protein: KKQ27895 - KKQ27895.1 hypothetical protein US42_C0004G0034 - Candidatus Magasanikbacteria bacterium GW2011_GWC2_37_14 - 3 TMS